Target: PRPF3
Organism: Homo sapiens
Identifier: O43395
Protein name: U4/U6 small nuclear ribonucleoprotein Prp3

Regulation collected from pathway and interaction resources:
1. USP4 (Ubiquitin carboxyl-terminal hydrolase 4) inhibits PRPF3 [HINT, SIGNOR; PMID 19615732, 20595234, 33961781]
2. ATM (Serine-protein kinase ATM) acts on PRPF3 [SPIKE; PMID 17525332]
3. CSNK2A1 (Casein kinase II subunit alpha) activates PRPF3 [PhosphoSite, RLIMS-P, SIGNOR, iPTMnet; PMID 17932117]
4. HNF4A (Hepatocyte nuclear factor 4-alpha) acts on PRPF3 [SPIKE; PMID 18395097]
5. MECP2 (Methyl-CpG-binding protein 2) activates PRPF3 [SIGNOR; PMID 21070191]
6. PRPF19 (Pre-mRNA-processing factor 19) activates PRPF3 [SIGNOR; PMID 20595234]
7. Signalling regulators without a cited paper, each acts on PRPF3: CDK2 [HPRD, PhosphoSite, iPTMnet, phosphoELM]; CHEK1 [HPRD, PhosphoSite, iPTMnet]
8. E2F4 (Transcription factor E2F4) regulates transcription of PRPF3 [HTRIdb; PMID 17531812]
9. FOXP3 (Forkhead box protein P3) regulates transcription of PRPF3 [HTRIdb; PMID 20554955]
10. HNF4A (Hepatocyte nuclear factor 4-alpha) induces transcription of PRPF3 [ExTRI, TFe, DoRothEA confidence A; PMID 18395097]
11. Phosphorylation at Ser161 by CHEK1 [HPRD, PhosphoSite]
12. Phosphorylation at Thr167 by CDK2 [HPRD, PhosphoSite, phosphoELM]
13. Phosphorylation at Thr494 by CSNK2A1 [PhosphoSite, RLIMS-P, SIGNOR; PMID 17932117]
14. Binding partners, no direction known: CCDC85B [HPRD, SPIKE; PMID 16189514]; DPY30 [HPRD, SPIKE; PMID 16189514]; DVL2 [HPRD, SPIKE; PMID 16189514, 16713569]; DVL3 [HPRD, InnateDB, SPIKE; PMID 16189514]; FAM9B [HINT, HuRI, IntAct; PMID 25910212, 25416956, 32296183]; GTPBP3 [HPRD, SPIKE; PMID 16189514, 16713569]; PRPF3 [HINT, Lit-BM-17; PMID 16723661, 22365833]; PRPF4 [HINT, Lit-BM-17; PMID 16723661, 19615732, 26496610, 26912367, 28781166, 30315277, 30975767, 33961781, 38658629, 38778104]; PRPF6 [HINT, IntAct; PMID 16723661, 28781166, 33961781]; PRPF8 [BioGRID, HINT; PMID 34144037, 20595234, 28781166, 30315277, 30975767, 35271311, 38658629, 38778104]; SART1 [HINT, IntAct, Lit-BM-17; PMID 16723661, 30975767, 33961781, 11350945]; SART3 [HINT, HPRD, Lit-BM-17, SPIKE; PMID 12374753, 15314151, 15452143, 19615732, 20595234, 33961781, 16713569]; SMNDC1 [IntAct, Lit-BM-17; PMID 22365833]; SNRPN [HINT, IntAct, SPIKE; PMID 17353931, 33961781, 17145710]; TRIM39 [HINT, HuRI, IntAct; PMID 25910212, 21516116, 25416956, 32296183]; U2AF2 [HINT, HuRI, IntAct, Lit-BM-17, SPIKE; PMID 35271311, 22365833, 16713569]; WBP4 [DOMINO, SPIKE; PMID 16055720]

Intercellular roles and location: intracellular